Curated chemical-gene interactions, Comparative Toxicogenomics Database
Organism: Homo sapiens

The compound results in decreased activity of protein:
- CYP2A6 (PMID 32496054)

Interactions in context:
- [the compound results in decreased activity of CYP2A6 protein] which results in decreased hydroxylation of 3-cyanocoumarin (PMID 32496054)
- [[the compound results in decreased activity of CYP2A6 protein] which results in decreased hydroxylation of 3-cyanocoumarin] which results in decreased chemical synthesis of 3-cyano-7-hydroxycoumarin (PMID 32496054)

Effects on cell and tissue processes:
- the compound results in decreased cellular metabolic process, in Lung, Epithelial Cells, Cell Line (PMID 30808901)

Compound: ethyl vanillin (MeSH C045941)
